Hypoxia-Inducible Factor (HIF) in Ischemic Stroke and Neurodegenerative Disease
Hypoxia-Inducible Factor (HIF) in Ischemic Stroke and Neurodegenerative Disease. Elena V. Mitroshina, et al. Front Cell Dev Biol. 2021;9:703084. PMC8355741, F2

Protective role of HIF-1 pathway in neurodegeneration pathogenesis. Red arrows indicate negative effects and green lines and arrows mean positive effects. Aβ, amyloid beta; AD, Alzheimer’s disease; AKT, the serine-threonine protein kinase AKT; ALS, amyotrophic lateral sclerosis; EPO, erythropoietin; GLUT-1/3, facultative glucose transporter 1 or 3; HIF, hypoxia-inducible factor; mTORC1, mammalian target of rapamycin complex 1 or mechanistic target of rapamycin complex 1; PD, Parkinson’s disease; ROX, reactive oxygen species; Tau, Tau protein; VEGF, vascular endothelial growth factor.
